Organism: Homo sapiens

Regulation collected from pathway and interaction resources:
- IFNAR1 (Interferon alpha/beta receptor 1) activates [this gene product] [BioGRID, Cui2007, DIP, HINT, HPRD, InnateDB, KEGG, KEGG-MEDICUS, LMPID, MPPI, Macrophage, Reactome, SPIKE, Wang; PMID 10523853, 9733772, 24704786, 7526154, 14647450, 15337770, 33961781, 7559568, 8524272, 8605876, 8628273, 8702790, 9461596, 95059042, 9677371, 16189514, 15120645, 23331499, 24243840, 29145629]
- [this gene product] ([this gene product]) activates [this gene product] [HINT, HPRD, InnateDB, Kinexus, PhosphoSite, SIGNOR, SPIKE, iPTMnet, phosphoELM; PMID 25762719, 26359499, 30108788, 30891145, 31314518, 31318208, 32787094, 33370104, 33783261, 37427891, 37823891, 7589562, 8702790, 15659558, 15767445, 18456658, 19118003, 31341059, 32029900, 10908660]
- PTPN1 (Tyrosine-protein phosphatase non-receptor type 1) activates (majority of sources) or inhibits [this gene product] [DEPOD, HINT, HPRD, NCI-PID, Reactome, SIGNOR, SPIKE, Wang; PMID 11694501, 37316570, 12748279, 15780598, 16189514, 23331499, 29145629]
- IL13RA1 (Interleukin-13 receptor subunit alpha-1) activates [this gene product] [Cui2007, HPRD, InnateDB, SIGNOR, SPIKE, SignaLink3, Wang; PMID 10409622, 12223527, 12704343, 16189514, 23331499, 8609418]
- IL1B (Interleukin-1 beta) activates [this gene product] [NCI-PID, Wang; PMID 10198225, 7528775, 7594594, 8943050, 9038232, 9454765]
- IL4 (Interleukin-4) inhibits [this gene product] [NCI-PID, Wang; PMID 10198225, 7528775, 7594594, 8943050, 9038232, 9454765]
- JAK1 (Tyrosine-protein kinase JAK1) activates [this gene product] [HINT, HPRD, HPRD-phos, KEGG, Macrophage, PhosphoPoint, PhosphoSite, SIGNOR, iPTMnet, phosphoELM; PMID 7589562, 8702790, 19901323, 15659558, 7504784, 30029643]
- PTPRE (Receptor-type tyrosine-protein phosphatase epsilon) inhibits [this gene product] [NCI-PID, Wang; PMID 10859312, 12829785, 2261637, 2788034, 8272872, 8272873]
- IFNAR2 (Interferon alpha/beta receptor 2) activates [this gene product] [HPRD, KEGG-MEDICUS, SignaLink3, Wang; PMID 12960323, 12040185, 18988627, 23331499]
- PTPN6 (Tyrosine-protein phosphatase non-receptor type 6) inhibits [this gene product] [HPRD, InnateDB, SPIKE, Wang; PMID 7629131, 8780698, 8524272, 16189514]
- FYN (Tyrosine-protein kinase Fyn) acts on [this gene product] [HPRD, NetworKIN, PhosphoPoint, SPIKE; PMID 9196040, 17570479, 16713569]
- IL10RB (Interleukin-10 receptor subunit beta) activates [this gene product] [SIGNOR, SignaLink3, Wang; PMID 10347215, 12974481, 23331499]
- IL22RA1 (Interleukin-22 receptor subunit alpha-1) activates [this gene product] [SIGNOR, SignaLink3, Wang; PMID 12087100, 12941475, 23331499]
- IL6ST (Interleukin-6 receptor subunit beta) activates [this gene product] [DIP, HPRD, SignaLink3, Wang; PMID 9388212, 10929036, 23331499]
- CSF3R (Granulocyte colony-stimulating factor receptor) activates [this gene product] [SignaLink3, Wang; PMID 23331499, 9015216]
- GHR (Growth hormone receptor) activates [this gene product] [HPRD, SignaLink3, Wang; PMID 10502458, 23331499]
- IFNAR1+IFNAR2 complex activates [this gene product] [KEGG-MEDICUS, SIGNOR, SPIKE; PMID 15120645, 16110316]
- IFNB1 (Interferon beta) activates [this gene product] [SignaLink3; PMID 10542297, 23331499]
- IFNLR1 (Interferon lambda receptor 1) activates [this gene product] [SIGNOR, SignaLink3, Wang; PMID 15120645, 23331499]
- IL10RA (Interleukin-10 receptor subunit alpha) activates [this gene product] [SignaLink3, Wang; PMID 12974481, 23331499]
- IL20RA (Interleukin-20 receptor subunit alpha) activates [this gene product] [SignaLink3, Wang; PMID 12941475, 23331499]
- IL20RB (Interleukin-20 receptor subunit beta) activates [this gene product] [SignaLink3, Wang; PMID 12941475, 23331499]
- IL23R (Interleukin-23 receptor) activates [this gene product] [SIGNOR, SignaLink3, Wang; PMID 12023369, 23331499]
- LEPR (Leptin receptor) activates [this gene product] [SignaLink3, Wang; PMID 17228025, 23331499]
- LIFR (Leukemia inhibitory factor receptor) activates [this gene product] [SignaLink3, Wang; PMID 11294841, 23331499]
- MPL (Thrombopoietin receptor) activates [this gene product] [SignaLink3, Wang; PMID 23331499, 7543416]
- NOS2 (Nitric oxide synthase, inducible) activates [this gene product] [NCI-PID, Wang; PMID 10320373, 8943050]
- PDGFRB (Platelet-derived growth factor receptor beta) acts on [this gene product] [HPRD, PhosphoPoint; PMID 8657151, 9484840]
- STAM2 (Signal transducing adapter molecule 2) activates [this gene product] [HPRD, SPIKE, Wang; PMID 10899310, 16713569]
- CBL (E3 ubiquitin-protein ligase CBL) inhibits [this gene product] [HPRD, Wang; PMID 8780698]
- COPS5 (COP9 signalosome complex subunit 5) activates [this gene product] [Lit-BM-17, SignaLink3; PMID 24043623]
- IL10RA+IL10RB complex activates [this gene product] [SPIKE; PMID 11591769]
- IL15RA (Interleukin-15 receptor subunit alpha) activates [this gene product] [SIGNOR, Wang; PMID 30029643]
- LYN (Tyrosine-protein kinase Lyn) acts on [this gene product] [HPRD, InnateDB, PhosphoPoint; PMID 9633884]
- PTPRC (Receptor-type tyrosine-protein phosphatase C) inhibits [this gene product] [DEPOD, HPRD, SIGNOR; PMID 11201744]
- Signalling regulators without a cited paper, each activates [this gene product]: AVP [KEGG]; CNTFR, CRLF2, CSF2RA, CSF2RB, EPOR, IL11RA, IL13RA2, IL21R, IL22RA2, IL2RA, IL2RB, IL2RG, IL3RA, IL4R, IL5RA, IL7R, IL9R, OSMR, PRLR, PSMA5, STAM [Wang]; IFNGR1, IFNGR2 [KEGG-MEDICUS, Wang]; JAK2 [Cui2007, Wang]
- Signalling regulators without a cited paper, each inhibits [this gene product]: CBLB, CBLC, SOCS1, SOCS2, SOCS3, SOCS4, SOCS5, SOCS7 [Wang]; PTPRU [Cui2007, Wang]
- STAT3 (Signal transducer and activator of transcription 3) represses transcription of [this gene product] [ExTRI, TRRUST, DoRothEA confidence D; PMID 16959875, 18550668]
- Small molecules without a cited paper, each acts on [this gene product]: 16722836, 25126798 [CancerDrugsDB]
- Phosphorylation at Tyr292 by [this gene product] [PhosphoSite]
- Dephosphorylation at Tyr1054 by PTPRC [DEPOD, SIGNOR; PMID 11201744]
- Phosphorylation at Tyr1054 by JAK1 [HPRD, KEA, PhosphoSite, SIGNOR, phosphoELM; PMID 19901323, 8702790, 15659558, 30029643]; [this gene product] [HPRD, KEA, PhosphoSite, SIGNOR, phosphoELM; PMID 15659558, 8702790]; PTPRC [SIGNOR; PMID 11201744]
- Dephosphorylation at Tyr1055 by PTPRC [DEPOD, SIGNOR; PMID 11201744]
- Phosphorylation at Tyr1055 by JAK1 [HPRD, KEA, PhosphoSite, SIGNOR, phosphoELM; PMID 19901323, 8702790, 15659558]; [this gene product] [HPRD, KEA, PhosphoSite, SIGNOR, phosphoELM; PMID 15659558, 8702790]; PTPRC [SIGNOR; PMID 11201744]
- Binding partners, no direction known: FHL3 [HuRI, IntAct; PMID 25416956, 32296183]; KHDRBS2 [HuRI, IntAct; PMID 21516116, 25416956, 32296183]

Intercellular roles and location: extracellular, intracellular, intracellular intercellular related, ligand, receptor, secreted
SIGNOR pathways: EBV infection
NetPath pathways: Epidermal growth factor receptor (EGFR); Interleukin-11 (IL-11); Interleukin-3 (IL-3); Interleukin-4 (IL-4); Interleukin-6 (IL-6); Interleukin-9 (IL-9); Oncostatin-M (OSM); Prolactin; Tumor necrosis factor (TNF) alpha
SignaLink pathways: JAK/STAT

Target: TYK2
Identifier: P29597
Protein name: Non-receptor tyrosine-protein kinase TYK2